Organism: Homo sapiens

Regulation collected from pathway and interaction resources:
E2F4 (Transcription factor E2F4) regulates transcription of [this gene product] [HTRIdb; PMID 17531812]
FOXP3 (Forkhead box protein P3) regulates transcription of [this gene product] [HTRIdb; PMID 20554955]
REST (RE1-silencing transcription factor) represses transcription of [this gene product] [ENCODE-proximal, TRRUST, DoRothEA confidence D; PMID 19118055]

Intercellular roles and location: ecm, extracellular, intracellular, secreted

Target: SCG3
Identifier: Q8WXD2
Protein name: Secretogranin-3